Organism: Homo sapiens
Category: Metabolite Pathway / Metabolic

Summary:
Phosphatidylethanolamines (PE) are a class of phospholipids that incorporate a phosphoric acid headgroup into a diacylglycerol backbone. They are the second most abundant phospholipid in eukaryotic cell membranes, and contrary to phosphatidylcholine, it is concentrated with phosphatidylserine in the cell membrane's inner leaflet. In Homo sapiens, there exist two phosphatidylethanolamine biosynthesis pathways. In the visualization, all enzymes that are dark green in colour are membrane-localized. The first pathway synthesizes phosphatidylethanolamine from ethanolamine via the Kennedy pathway. First, the cytosol-localized enzyme choline/ethanolamine kinase catalyzes the conversion of choline into phosphocholine. Second, choline-phosphate cytidylyltransferase, localized to the endoplasmic reticulum membrane, catalyzes the conversion of phosphocholine to CDP-choline. Last, choline/ethanolaminephosphotransferase catalyzes phosphatidylcholine biosynthesis from CDP-choline. It requires either magnesium or manganese ions as cofactors. Phosphatidylethanolamine is also synthesized from phosphatidylserine at the mitochondrial inner membrane by phosphatidylserine decarboxylase. Phosphatidylserine, itself, is synthesized using a base-exchange reaction with phosphatidylcholine. This reaction is catalyzed by phosphatidylserine synthase which is located in the endoplasmic reticulum membrane.

Proteins:
Phosphatidylserine synthase 1 (PTDSS1, P48651); Phosphatidylserine decarboxylase proenzyme (PISD, Q9UG56); Ethanolamine-phosphate cytidylyltransferase (PCYT2, Q99447); Choline/ethanolaminephosphotransferase 1 (CEPT1, Q9Y6K0); Choline kinase alpha (CHKA, P35790)

Metabolites:
Adenosine diphosphate; Adenosine triphosphate; CDP-Ethanolamine; Carbon dioxide; Choline; Cytidine monophosphate; Cytidine triphosphate; DG(13M5/9D3/0:0); Ethanolamine; Hydrogen Ion; L-Serine; O-Phosphoethanolamine; PC(13M5/9D3); PE(13M5/9D3); PS(13M5/9D3); Pyrophosphate

Reactions and transport:
1. L-Serine + PC(13M5/9D3) => Choline + PS(13M5/9D3); catalyst: Phosphatidylserine synthase 1 (PTDSS1); EC 2.7.8.-
2. PS(13M5/9D3) => PE(13M5/9D3) + Carbon dioxide; catalyst: Phosphatidylserine decarboxylase proenzyme (PISD)
3. Ethanolamine + Adenosine triphosphate => Adenosine diphosphate + Hydrogen Ion + O-Phosphoethanolamine; catalyst: Choline kinase alpha (CHKA); EC 2.7.1.82
4. Cytidine triphosphate + O-Phosphoethanolamine => CDP-Ethanolamine + Pyrophosphate; catalyst: Ethanolamine-phosphate cytidylyltransferase (PCYT2); EC 2.7.7.14
5. CDP-Ethanolamine + DG(13M5/9D3/0:0) => Cytidine monophosphate + PE(13M5/9D3); catalyst: Choline/ethanolaminephosphotransferase 1 (CEPT1)

Linked pathways:
Phosphatidylcholine Biosynthesis via PC(13M5/9D3)

References:
PMID 22791820, PMID 10893425, PMID 19915674, PMID 1618328, PMID 16554811, PMID 15489334, PMID 9083101, PMID 14702039

Pathway: Phosphatidylethanolamine Biosynthesis PE(13M5/9D3) (SMP0030388, PW031270)